L-lysine biosynthesis via DAP pathway in Acinetobacter baumannii

Class: Amino-acid biosynthesis

Sub-pathway: LL-2,6-diaminopimelate from (S)-tetrahydrodipicolinate (succinylase route)
Step 1 of 3: 2,3,4,5-tetrahydropyridine-2,6-dicarboxylate N-succinyltransferase, gene dapD, UniProt Q5DL43, EC 2.3.1.117
  (S)-2,3,4,5-tetrahydrodipicolinate + succinyl-CoA + H2O = (S)-2-succinylamino-6-oxoheptanedioate + CoA [RHEA:17325]
  Location: Cytoplasm
  Evidence for the pathway: by sequence model
